# ArgR regulon

Organism: Francisella philomiragia subsp. philomiragia ATCC 25017
Source: RegPrecise 3
Regulator type: Transcription factor
Size: 8 genes in 3 operons
Method: comparative genomics reconstruction; positions are relative to the first gene's start codon

Regulated operons:
- argG-argH-argR. Sites: TATAAATATTTATTCACT at -95 (score 5.7); AATGAATAAATATTCAAA at -34 (score 5.6). Genes: argG (Fphi_0552): Argininosuccinate synthase (EC 6.3.4.5); argH (Fphi_0553): Argininosuccinate lyase (EC 4.3.2.1); argR (Fphi_0555): Arginine metabolism transcriptional regulator ArgR, ArgR family.
- argD. Sites: TGTGAATAATTATTTACC at -89 (score 5.8); TGTGTTTATTTATTCATT at -37 (score 5.3). Genes: argD (Fphi_0554): Ornithine aminotransferase (EC 2.6.1.13).
- argC-argJ-argB-argF. Sites: AATGAATAAATAAACACA at -125 (score 5.3); GGTAAATAATTATTCACA at -73 (score 5.8). Genes: argC (Fphi_0556): N-acetyl-gamma-glutamyl-phosphate reductas (EC 1.2.1.38); argJ (Fphi_0557): Glutamate N-acetyltransferase (EC 2.3.1.35) / N-acetylglutamate synthase (EC 2.3.1.1); argB (Fphi_0558): Acetylglutamate kinase (EC 2.7.2.8); argF (Fphi_0559): Ornithine carbamoyltransferase (EC 2.1.3.3).

Biological process: Arginine biosynthesis
Effector: Arginine
Regulator family: ArgR
Regulator locus tag: Fphi_0555
Regulog: ArgR - Francisellaceae
